Reaction: 2,4-Diketo-3-deoxy-L-fuconate + H2O <=> (S)-Lactate + Pyruvate
KEGG reaction R10691

[Equation]
2,4-Diketo-3-deoxy-L-fuconate + H2O <=> (S)-Lactate + Pyruvate

[Compounds]
H2O (C00001, H2O)
Pyruvate (C00022, C3H4O3)
(S)-Lactate (C00186, C3H6O3)
2,4-Diketo-3-deoxy-L-fuconate (C20781, C6H8O5)

[Substrate-product pairs]
Pyruvate / 2,4-Diketo-3-deoxy-L-fuconate (RC00326)
(S)-Lactate / 2,4-Diketo-3-deoxy-L-fuconate (RC03236)

[Pathways]
Fructose and mannose metabolism (map00051)
Metabolic pathways (map01100)
Microbial metabolism in diverse environments (map01120)

[Enzymes]
2,4-didehydro-3-deoxy-L-rhamnonate hydrolase (EC 3.7.1.26)

[Orthologs]
2,4-didehydro-3-deoxy-L-rhamnonate hydrolase (lra6, K18336)

[Comment]
2,4-diketo-3-deoxy-L-fuconate hydrolase

[Cross-references]
RHEA: 62379
